Causal activity model. Organism: Saccharomyces cerevisiae S288C.

Other statements:
- TAD3 (located in peroxisome) [direct assay: PMID 36164978]

Gene products: TAD3

Model: enabled by TAD3 Scer